A KEGG ortholog group

## Diseases
* Autosomal recessive intellectual developmental disorder (H00768)

## Functional classification
* KEGG Orthology (KO) > Brite Hierarchies > Protein families: genetic information processing > Membrane trafficking
* Membrane trafficking > Endosome - Lysosome transport > Rab GTPases and associated proteins > FERRY complex

Name of this ortholog: Ferry endosomal RAB5 effector complex subunit 3
KEGG ortholog K28020
Symbol: FERRY3

## Genes in model organisms
* Homo sapiens (human): FERRY3
* Mus musculus (house mouse): Ferry3
* Drosophila melanogaster (fruit fly): CG9986
* Caenorhabditis elegans (nematode): C55A6.10
* Rattus norvegicus (rat): Ferry3
* Danio rerio (zebrafish): ferry3

## References
* Schuhmacher JS et al. The Rab5 effector FERRY links early endosomes with mRNA localization. Mol Cell 83:1839-1855.e13 (2023) PMID:37267905
